Pathway figure: Targeting the PI3K/Akt/mTOR pathway in AML
Paper: Targeting PI3K/Akt/mTOR in AML: Rationale and Clinical Evidence. Salihanur Darici, et al. J Clin Med. 2020 Sep;9(9):2934. PMC7563273, F3
Possible Homo sapiens genes, matched automatically to the figure's text: PTEN, IRS1, PDK1, TSC2, TSC1, RHEB, EIF4E, RPS6

Caption: Targeting the PI3K/Akt/mTOR pathway in AML. The PI3K/Akt/mTOR pathway is commonly dysregulated in AML caused by mutations in membrane-bound proteins such as receptor tyrosine kinases (RTKs) and small GTPase Ras. Activating mutations in fms-like tyrosine kinase 3 (FLT3), such as the FLT3-internal tandem duplication (FLT3-ITD), are an important mechanism leading to dysregulation of PI3K/Akt/mTOR signaling. The ITD mutation causes ligand-independent activation of the FLT3 receptor, leading to constitutive activation of the PI3K/Akt/mTOR pathway. Numerous small-molecule inhibitors of this pathway include FLT3 inhibitors (FLT3i), dual PI3K/mTORi, allosteric mTORi, pan-class I and isoform-specific PI3Ki, ATP-competitive and allosteric Akti, and ATP-competitive mTOR complex 1 (mTORC1) and mTOR complex 2 (mTORC2) inhibitors (mTORC1i and mTORC2i). The red arrow indicates elevated Akt phosphorylation, whereas the red blunt-ended lines represent negative regulation (inhibition). IRS-1 = insulin receptor substrate 1, PIP2 = phosphatidylinositol-4,5-phosphate, PIP3 = phosphatidylinositol-3,4,5-phosphate, PTEN = phosphatase and tensin homolog, PDK1 = phosphoinositide-dependent kinase-1, TSC 1/2 = tuberous sclerosis complex 1/2, ATP = adenosine triphosphate, GDP = guanosine diphosphate, GTP = guanosine triphosphate, Rheb = Ras homolog enriched in brain, 4E-BP1 = eukaryotic translation initiation factor 4E (eIF4E)-binding protein 1, S6K1 = ribosomal protein S6 kinase beta-1, rpS6 = ribosomal protein S6. The black blunt-ended lines indicate the main targets for therapeutic intervention. Created with BioRender.com.
